Organism: Homo sapiens
Source: miRTarBase
Content: experimentally tested microRNA to target interactions; genes are those of the organism named

Weak evidence from HITS-CLIP, PMID 19536157 (11):
- IL15 (interleukin 15)
- MSANTD3-TMEFF1 (MSANTD3-TMEFF1 readthrough)
- NGDN (neuroguidin)
- PER2 (period circadian regulator 2)
- SREBF1 (sterol regulatory element binding transcription factor 1)
- TGFBR2 (transforming growth factor beta receptor 2)
- TMEFF1 (transmembrane protein with EGF like and two follistatin like domains 1)
- UTP4 (UTP4 small subunit processome component)
- VGLL4 (vestigial like family member 4)
- XRCC2 (X-ray repair cross complementing 2)
- ZBTB8B (zinc finger and BTB domain containing 8B)

Weak evidence from HITS-CLIP, PMID 21572407 (1):
TTYH3

Weak evidence from HITS-CLIP, PMID 23313552 (11):
TOR1AIP1, TOP2A, WASL, UHMK1, HEXIM1, MARCKS, SCIMP, CNBP, CEMIP2, CDC73, OCRL

Weak evidence from HITS-CLIP, PMID 23824327 (26):
- ATP7A (ATPase copper transporting alpha)
- CALHM5 (calcium homeostasis modulator family member 5)
- CDCA2 (cell division cycle associated 2)
- CRLS1 (cardiolipin synthase 1)
- CXCL5 (C-X-C motif chemokine ligand 5)
- EIF5A2 (eukaryotic translation initiation factor 5A2)
- HOXD12 (homeobox D12)
- LMAN1 (lectin, mannose binding 1)
- LRRC4 (leucine rich repeat containing 4)
- LYPLA1 (lysophospholipase 1)
- MRRF (mitochondrial ribosome recycling factor)
- MYADM (myeloid associated differentiation marker)
- PCNX1 (pecanex 1)
- RNF141 (ring finger protein 141)
- SIX3 (SIX homeobox 3)
- SNX24 (sorting nexin 24)
- SPNS1 (SPNS lysolipid transporter 1, lysophospholipid)
- STX4 (syntaxin 4)
- TNPO1 (transportin 1)
- TNPO2 (transportin 2)
- WTIP (WT1 interacting protein)
- ZBTB37 (zinc finger and BTB domain containing 37)
- ZNF324B (zinc finger protein 324B)
- ZNF431 (zinc finger protein 431)
- ZNF740 (zinc finger protein 740)
- ZZZ3 (zinc finger ZZ-type containing 3)

Weak evidence from HITS-CLIP, PMID 27418678 (3):
- ACTC1 (actin alpha cardiac muscle 1)
- MTMR9 (myotubularin related protein 9)
- PRRT2 (proline rich transmembrane protein 2)

Weak evidence from HITS-CLIP, PMID 28735896 (1):
COPS7B

Weak evidence from PAR-CLIP, PMID 20371350 (22):
BTF3L4, CDC5L, MOCS2, TMEM170B, TXNIP, KLHL15, CEP19, PHF13, HSPA1B, FOXC1, MTRNR2L1, ARPP19, SF1, ZBTB18, ZNF703, MLLT10, MIEF1, MLEC, MRPL35, KIAA1549L, ZNF724, PFDN2

Weak evidence from PAR-CLIP, PMID 21572407 (21):
- RNF138 (ring finger protein 138)
- PCMT1 (protein-L-isoaspartate (D-aspartate) O-methyltransferase)
- LRP6 (LDL receptor related protein 6)
- SC5D (sterol-C5-desaturase)
- AGO2 (argonaute RISC catalytic component 2)
- EMB (embigin)
- MFAP3 (microfibril associated protein 3)
- SCO1 (synthesis of cytochrome C oxidase 1)
- FOXN2 (forkhead box N2)
- SLC25A46 (solute carrier family 25 member 46)
- TAB2 (TGF-beta activated kinase 1 (MAP3K7) binding protein 2)
- TIMM10 (translocase of inner mitochondrial membrane 10)
- CBX4 (chromobox 4)
- ADAMTS9 (ADAM metallopeptidase with thrombospondin type 1 motif 9)
- RAB10 (RAB10, member RAS oncogene family)
- MPRIP (myosin phosphatase Rho interacting protein)
- MOSMO (modulator of smoothened)
- CDK1 (cyclin dependent kinase 1)
- HOXC8 (homeobox C8)
- ACTA1 (actin alpha 1, skeletal muscle)
- FNDC3B (fibronectin type III domain containing 3B)

Weak evidence from PAR-CLIP, PMID 22012620 (20):
ACBD7, AREL1, CASP8, DNAJC21, GALNT8, HMBOX1, LDLR, MTAP, MTRNR2L10, MTRNR2L11, MTRNR2L3, MTRNR2L7, MYO10, NCAM2, PCDH1, PHLPP1, QSER1, SFT2D2, SIGLEC14, SREK1IP1

Weak evidence from PAR-CLIP, PMID 22100165 (2):
SAMD8, ZNF354C

Weak evidence from PAR-CLIP, PMID 22291592 (1):
TRIM67

Weak evidence from PAR-CLIP, PMID 23446348 (11):
NPM3, PRNP, CRLF3, NUP62, CASP16P, DDIT4, HSP90AA1, PNISR, DLC1, ZBTB47, NHLRC3

Weak evidence from PAR-CLIP, PMID 23592263 (25):
ANKRD40, ARL10, B4GALT1, C5orf24, CD164, COIL, COL4A1, EIF5AL1, FGF2, HMGN1, HSPA5, ILRUN, INHBA, KDM5B, KPNA2, MCL1, NCK2, NDUFB6, RAB31, RNF41, SDC2, TGIF1, TMEM68, VEGFA, ZNF573

Weak evidence from PAR-CLIP, PMID 24398324 (5):
MED13, ZNF460, UBE2Z, TRIM37, TP53INP1

Weak evidence from PAR-CLIP, PMID 26701625 (2):
- C4orf46 (chromosome 4 open reading frame 46)
- MAK (male germ cell associated kinase)

Weak evidence from PAR-CLIP, PMID 27292025 (8):
DGKB CCDC141 RFK IL6R GEMIN6 EEF2K CD9 HNRNPC

microRNA: hsa-miR-5688
